One subsystem of iSbBS512_1146, a genome-scale metabolic model of Shigella boydii CDC 3083-94: 3 reactions and 5 genes.

1. Penicillin transport via outer membrane porin
   Penicillin G [extracellular space] <=> Penicillin G [periplasm]
   Genes: phoE [SbBS512_E0238] or ompF [SbBS512_E2389] or ompN [SbBS512_E1614] or ompC [SbBS512_E0724]

2. Penicillin Amidase, EC 3.5.1.11
   H2O + Penicillin G <=> 6 Aminopenicillanic acid + Phenylacetic acid  (periplasm)
   Genes: pac

3. 6 aminopenicillanic acid transport via outer membrane porin
   6 Aminopenicillanic acid [extracellular space] <=> 6 Aminopenicillanic acid [periplasm]
   Genes: phoE [SbBS512_E0238] or ompF [SbBS512_E2389] or ompN [SbBS512_E1614] or ompC [SbBS512_E0724]

Subsystem: penicillin breakdown